Biosynthetic pathway of prostaglandins
Prostaglandins as PPARγ Modulators in Adipogenesis. Ko Fujimori. PPAR Res. 2012;2012:527607. PMC3540890, F1

Biosynthetic pathway of prostaglandins. PGJ2, Δ12-PGJ2, and 15d-PGJ2 are converted from PGD2 by nonenzymatic dehydrations.

Automatic matches of the figure's words to Homo sapiens gene names (unchecked): MT-CO1, MT-CO2, GH2, PGD, PGF
